A KEGG ortholog group

Reactions catalysed
  Ubiquinone + NADH + H+ + 4 H+ <=> Ubiquinol + NAD+ + 4 H+ (R11945)
  Ubiquinol + Acceptor <=> Ubiquinone + Reduced acceptor (R02166)

Pathways
  Oxidative phosphorylation (map00190)
  Metabolic pathways (map01100)

Modules
  NADH:quinone oxidoreductase, prokaryotes (M00144)

Functional classification
  Enzymes > 7. Translocases > 7.1  Catalysing the translocation of protons > 7.1.1  Linked to oxidoreductase reactions > 7.1.1.2  NADH:ubiquinone reductase (H+-translocating)

This ortholog is NADH-quinone oxidoreductase subunit M.
KEGG ortholog K00342
Symbol: nuoM
EC: 7.1.1.2

Genes in model organisms
  Escherichia coli K-12 MG1655: nuoM
  Mycobacterium tuberculosis H37Rv: nuoM
  Pseudomonas aeruginosa PAO1: nuoM

Cross-references
  COG: COG1008
  GO: 0008137
  TC: 3.D.1

References
  Bongaerts J et al. Transcriptional regulation of the proton translocating NADH dehydrogenase genes (nuoA-N) of Escherichia coli by electron acceptors, electron donors and gene regulators. Mol Microbiol 16:521-34 (1995) PMID:7565112
  Weidner U et al. The gene locus of the proton-translocating NADH: ubiquinone oxidoreductase in Escherichia coli. Organization of the 14 genes and relationship between the derived proteins and subunits of mitochondrial complex I. J Mol Biol 233:109-22 (1993) PMID:7690854
